SLC7A3 (Homo sapiens): relations recorded in Recon X
Pathway Commons derived these pairs by rule from the database's reactions. Any PMIDs belong to those reactions, and may not test the pair.

SLC7A3 catalyses a step that follows the step catalysed by ABCA1 [PMID 200, 1348489, 1376926, 7534987, 8954799, 10391915 and 13 more]; ACE2 [PMID 1348489, 7534987, 8954799, 10747860, 10891391, 10930503 and 10 more]; ATP1A1 [PMID 1348489, 1376926, 7534987, 8833915, 8954799, 9159180 and 12 more]; ATP1A2 [PMID 1348489, 1376926, 7534987, 8833915, 8954799, 9159180 and 12 more]; ATP1A3 [PMID 1348489, 1376926, 7534987, 8833915, 8954799, 9159180 and 12 more]; ATP1A4 [PMID 1348489, 1376926, 7534987, 8833915, 8954799, 9159180 and 12 more]; ATP1B1 [PMID 1348489, 1376926, 7534987, 8833915, 8954799, 9159180 and 12 more]; ATP1B2 [PMID 1348489, 1376926, 7534987, 8833915, 8954799, 9159180 and 12 more]; ATP1B3 [PMID 1348489, 1376926, 7534987, 8833915, 8954799, 9159180 and 12 more]; ATP1B4 [PMID 1348489, 1376926, 7534987, 8833915, 8954799, 9159180 and 12 more]; BTD [PMID 1348489, 7509806, 7534987, 8001986, 8954799, 11342143 and 6 more]; CPA1 [PMID 1309362, 1348489, 1376926, 1800960, 7534987, 8954799 and 9 more]; CPA2 [PMID 1309362, 1348489, 1376926, 1800960, 7534987, 8954799 and 9 more]; CPA6 [PMID 1309362, 1348489, 1376926, 1800960, 7534987, 8954799 and 9 more]; SLC12A1 [PMID 1348489, 1376926, 7534987, 7629105, 8640224, 8954799 and 14 more]; SLC13A1 [PMID 1348489, 1376926, 7534987, 8954799, 10391915, 10747860 and 11 more]; SLC13A2 [PMID 1348489, 1376926, 7534987, 8946005, 8954799, 8967342 and 13 more]; SLC13A3 [PMID 1348489, 1376926, 7534987, 8954799, 10099705, 10391915 and 11 more]; SLC13A4 [PMID 1348489, 1376926, 7534987, 8954799, 10391915, 10535998 and 11 more]; SLC13A5 [PMID 1348489, 1376926, 7534987, 8946005, 8954799, 8967342 and 13 more]; SLC16A10 [PMID 1348489, 7534987, 8954799, 10747860, 10891391, 10930503 and 10 more]; SLC17A1 [PMID 1348489, 1376926, 7534987, 8815811, 8954799, 10391915 and 13 more]; SLC17A2 [PMID 1348489, 1376926, 7534987, 8815811, 8954799, 10391915 and 13 more]; SLC17A3 [PMID 1348489, 1376926, 7534987, 8815811, 8954799, 10391915 and 13 more]; SLC17A4 [PMID 1348489, 1376926, 7534987, 8815811, 8954799, 10391915 and 13 more].
SLC7A3 catalyses a step that follows the step catalysed by SLC1A4 [PMID 1348489, 7534987, 8954799, 10747860, 10891391, 10930503 and 8 more]; SLC1A5 [PMID 1348489, 7534987, 8954799, 10747860, 10891391, 10930503 and 8 more]; SLC20A1 [PMID 1348489, 1376926, 7534987, 8815811, 8954799, 10391915 and 13 more]; SLC23A1 [PMID 1348489, 1376926, 7534987, 8954799, 10391915, 10471399 and 14 more]; SLC24A2 [PMID 1348489, 1376926, 7534987, 8954799, 9478004, 10391915 and 15 more]; SLC24A3 [PMID 1348489, 1376926, 7534987, 8954799, 9478004, 10391915 and 15 more]; SLC27A2 [PMID 1348489, 1376926, 7534987, 8954799, 10391915, 10479480 and 12 more]; SLC27A3 [PMID 1348489, 1376926, 7534987, 8954799, 9878842, 10391915 and 12 more]; SLC27A4 [PMID 1348489, 1376926, 7534987, 8954799, 9878842, 10391915 and 12 more]; SLC27A5 [PMID 1348489, 1376926, 7534987, 8954799, 10391915, 10479480 and 12 more]; SLC34A2 [PMID 1348489, 1376926, 7534987, 8815811, 8954799, 10391915 and 13 more]; SLC34A3 [PMID 1348489, 1376926, 7534987, 8815811, 8954799, 10391915 and 13 more]; SLC36A1 [PMID 1348489, 7534987, 8954799, 10747860, 10891391, 10930503 and 9 more]; SLC38A3 [PMID 1348489, 1376926, 7534987, 8954799, 10391915, 10747860 and 12 more]; SLC38A5 [PMID 1348489, 1376926, 7534987, 8954799, 10391915, 10747860 and 12 more]; SLC3A1 [PMID 1348489, 1376926, 7534987, 8954799, 10391915, 10747860 and 13 more]; SLC3A2 [PMID 200, 1348489, 1376926, 7534987, 8954799, 10391915 and 18 more]; SLC43A1 [PMID 1348489, 1376926, 7534987, 8954799, 10391915, 10891391 and 10 more]; SLC43A2 [PMID 1348489, 1376926, 7534987, 8954799, 10391915, 10747860 and 13 more]; SLC4A10 [PMID 1348489, 1376926, 7534987, 8954799, 10391915, 10747860 and 10 more]; SLC4A7 [PMID 1348489, 1376926, 7534987, 8954799, 10391915, 10747860 and 12 more]; SLC4A8 [PMID 1348489, 1376926, 7534987, 8954799, 10391915, 10747860 and 10 more]; SLC5A1 [PMID 1348489, 1372904, 1376926, 2490366, 7534987, 7537337 and 23 more]; SLC5A10 [PMID 1348489, 1372904, 1376926, 1415574, 7534987, 7537337 and 18 more]; SLC5A11 [PMID 1348489, 1372904, 1376926, 7534987, 7537337, 7789985 and 16 more].
SLC7A3 catalyses a step that follows the step catalysed by SLC5A12 [PMID 1348489, 1372904, 1376926, 1415574, 7534987, 7537337 and 18 more]; SLC5A2 [PMID 1348489, 1372904, 1376926, 1415574, 7534987, 7537337 and 18 more]; SLC5A3 [PMID 1348489, 1372904, 1376926, 1415574, 2490366, 7534987 and 29 more]; SLC5A5 [PMID 1348489, 1372904, 1376926, 2490366, 7534987, 7537337 and 23 more]; SLC5A7 [PMID 1348489, 1376926, 7534987, 8954799, 10391915, 10747860 and 12 more]; SLC5A9 [PMID 1348489, 1372904, 1376926, 1415574, 7534987, 7537337 and 19 more]; SLC6A1 [PMID 1348489, 1376926, 7534987, 8954799, 10391915, 10747860 and 10 more]; SLC6A11 [PMID 1348489, 1376926, 7534987, 8954799, 10391915, 10747860 and 10 more]; SLC6A12 [PMID 1348489, 1376926, 7534987, 8954799, 10391915, 10747860 and 10 more]; SLC6A13 [PMID 1348489, 1376926, 7534987, 8954799, 10391915, 10747860 and 10 more]; SLC6A2 [PMID 1348489, 1376926, 7534987, 8954799, 10391915, 10747860 and 10 more]; SLC6A3 [PMID 1348489, 1376926, 7534987, 8954799, 10391915, 10747860 and 10 more]; SLC6A4 [PMID 1348489, 1376926, 7534987, 8954799, 10391915, 10747860 and 10 more]; SLC6A5 [PMID 1348489, 1376926, 7534987, 8954799, 10391915, 10747860 and 10 more]; SLC6A6 [PMID 1348489, 1376926, 7534987, 8954799, 10391915, 10747860 and 10 more]; SLC6A7 [PMID 1348489, 1376926, 7534987, 8954799, 10391915, 10747860 and 10 more]; SLC6A8 [PMID 1348489, 1376926, 7534987, 8954799, 10391915, 10747860 and 10 more]; SLC7A10 [PMID 1348489, 7534987, 8954799, 10734121, 10747860, 10863037 and 9 more]; SLC7A5 [PMID 1348489, 1376926, 7534987, 8954799, 10391915, 10747860 and 12 more]; SLC7A6 [PMID 1348489, 1376926, 7534987, 8954799, 10391915, 10747860 and 12 more]; SLC7A7 [PMID 1348489, 7534987, 8954799, 11342143, 11414754, 11546643 and 5 more]; SLC7A8 [PMID 200, 1348489, 1376926, 7534987, 8954799, 10391915 and 13 more]; SLC7A9 [PMID 1348489, 1376926, 7534987, 8954799, 10391915, 10747860 and 13 more]; SLC8A2 [PMID 1348489, 1376926, 2484986, 7534987, 8954799, 10391915 and 11 more]; SLC9A1 [PMID 1348489, 1376926, 2536298, 2581505, 7534987, 7631746 and 18 more].
SLC7A3 catalyses a step that follows the step catalysed by SLC9A2 [PMID 1348489, 1376926, 2536298, 2581505, 7534987, 7631746 and 18 more]; SLC9A3 [PMID 1348489, 1376926, 2536298, 2581505, 7534987, 7631746 and 18 more]; SLC9A4 [PMID 1348489, 1376926, 2536298, 2581505, 7534987, 7631746 and 18 more]; TPSAB1 [PMID 1348489, 1376926, 1800960, 7534987, 8954799, 10391915 and 8 more]; TPSB2 [PMID 1348489, 1376926, 1800960, 7534987, 8954799, 10391915 and 8 more]; TPSD1 [PMID 1348489, 1376926, 1800960, 7534987, 8954799, 10391915 and 8 more].
SLC7A3 catalyses a step that precedes the step catalysed by ABCA1 [PMID 200, 1348489, 1376926, 7534987, 8954799, 10391915 and 13 more]; ACE2 [PMID 1348489, 7534987, 8954799, 10747860, 10891391, 10930503 and 10 more]; ARG1 [PMID 1008818, 1348489, 7534987, 8954799, 11342143, 11414754 and 4 more]; ASL [PMID 1348489, 3463959, 7534987, 8954799, 11342143, 11414754 and 6 more]; ATP1A1 [PMID 1348489, 1376926, 7534987, 8833915, 8954799, 9159180 and 12 more]; ATP1A2 [PMID 1348489, 1376926, 7534987, 8833915, 8954799, 9159180 and 12 more]; ATP1A3 [PMID 1348489, 1376926, 7534987, 8833915, 8954799, 9159180 and 12 more]; ATP1A4 [PMID 1348489, 1376926, 7534987, 8833915, 8954799, 9159180 and 12 more]; ATP1B1 [PMID 1348489, 1376926, 7534987, 8833915, 8954799, 9159180 and 12 more]; ATP1B2 [PMID 1348489, 1376926, 7534987, 8833915, 8954799, 9159180 and 12 more]; ATP1B3 [PMID 1348489, 1376926, 7534987, 8833915, 8954799, 9159180 and 12 more]; ATP1B4 [PMID 1348489, 1376926, 7534987, 8833915, 8954799, 9159180 and 12 more]; BCAT1 [PMID 1348489, 1376926, 6933702, 7534987, 8954799, 9165094 and 9 more]; CNDP1 [PMID 1348489, 4919261, 6993048, 7534987, 8954799, 10747860 and 11 more]; CNDP2 [PMID 964683, 1348489, 1376926, 4074331, 4919261, 6993048 and 15 more]; DPEP1 [PMID 964683, 1348489, 1376926, 4074331, 7534987, 8954799 and 9 more]; GATM [PMID 1348489, 7534987, 8547310, 8954799, 11342143, 11414754 and 4 more]; GGT1 [PMID 1348489, 7534987, 8954799, 10747860, 10891391, 10930503 and 8 more]; GOT1 [PMID 1348489, 7534987, 8954799, 10747860, 10891391, 10930503 and 7 more]; GPT [PMID 1348489, 7534987, 8954799, 10747860, 10891391, 10930503 and 8 more]; GPT2 [PMID 1348489, 7534987, 8954799, 10747860, 10891391, 10930503 and 8 more]; LAP3 [PMID 1348489, 1376926, 1908238, 1931152, 7534987, 8954799 and 9 more]; NOS3 [PMID 1348489, 7534987, 7545544, 7558036, 8954799, 11342143 and 5 more]; ODC1 [PMID 1348489, 2317811, 7534987, 8954799, 11591158, 11891586 and 2 more]; OGDH [PMID 1348489, 3298976, 4074362, 7534987, 8954799, 10747860 and 9 more].
SLC7A3 catalyses a step that precedes the step catalysed by OGDHL [PMID 1348489, 3298976, 4074362, 7534987, 8954799, 10747860 and 9 more]; PAH [PMID 1348489, 7534987, 8954799, 9450897, 10727395, 10747860 and 9 more]; PLPBP [PMID 1348489, 7534987, 8954799, 10747860, 10891391, 10930503 and 7 more]; SLC12A1 [PMID 1348489, 1376926, 7534987, 7629105, 8640224, 8954799 and 14 more]; SLC13A1 [PMID 1348489, 1376926, 7534987, 8954799, 10391915, 10747860 and 11 more]; SLC13A2 [PMID 1348489, 1376926, 7534987, 8946005, 8954799, 8967342 and 13 more]; SLC13A3 [PMID 1348489, 1376926, 7534987, 8954799, 10099705, 10391915 and 11 more]; SLC13A4 [PMID 1348489, 1376926, 7534987, 8954799, 10391915, 10535998 and 11 more]; SLC13A5 [PMID 1348489, 1376926, 7534987, 8946005, 8954799, 8967342 and 13 more]; SLC16A10 [PMID 1348489, 7534987, 8954799, 10747860, 10891391, 10930503 and 10 more]; SLC17A1 [PMID 1348489, 1376926, 7534987, 8815811, 8954799, 10391915 and 13 more]; SLC17A2 [PMID 1348489, 1376926, 7534987, 8815811, 8954799, 10391915 and 13 more]; SLC17A3 [PMID 1348489, 1376926, 7534987, 8815811, 8954799, 10391915 and 13 more]; SLC17A4 [PMID 1348489, 1376926, 7534987, 8815811, 8954799, 10391915 and 13 more]; SLC1A4 [PMID 1348489, 7534987, 8954799, 10747860, 10891391, 10930503 and 8 more]; SLC1A5 [PMID 1348489, 7534987, 8954799, 10747860, 10891391, 10930503 and 8 more]; SLC20A1 [PMID 1348489, 1376926, 7534987, 8815811, 8954799, 10391915 and 13 more]; SLC23A1 [PMID 1348489, 1376926, 7534987, 8954799, 10391915, 10471399 and 14 more]; SLC24A2 [PMID 1348489, 1376926, 7534987, 8954799, 9478004, 10391915 and 15 more]; SLC24A3 [PMID 1348489, 1376926, 7534987, 8954799, 9478004, 10391915 and 15 more]; SLC25A11 [PMID 1348489, 7534987, 8954799, 11591158, 11891586, 12049641 and 2 more]; SLC25A15 [PMID 1348489, 7534987, 8954799, 11342143, 11414754, 11591158 and 4 more]; SLC25A2 [PMID 1348489, 7534987, 8954799, 11342143, 11414754, 11591158 and 4 more]; SLC27A2 [PMID 1348489, 1376926, 7534987, 8954799, 10391915, 10479480 and 12 more]; SLC27A3 [PMID 1348489, 1376926, 7534987, 8954799, 9878842, 10391915 and 12 more].
SLC7A3 catalyses a step that precedes the step catalysed by SLC27A4 [PMID 1348489, 1376926, 7534987, 8954799, 9878842, 10391915 and 12 more]; SLC27A5 [PMID 1348489, 1376926, 7534987, 8954799, 10391915, 10479480 and 12 more]; SLC34A2 [PMID 1348489, 1376926, 7534987, 8815811, 8954799, 10391915 and 13 more]; SLC34A3 [PMID 1348489, 1376926, 7534987, 8815811, 8954799, 10391915 and 13 more]; SLC36A1 [PMID 1348489, 7534987, 8954799, 10747860, 10891391, 10930503 and 9 more]; SLC38A3 [PMID 1348489, 1376926, 7534987, 8954799, 10391915, 10747860 and 12 more]; SLC38A5 [PMID 1348489, 1376926, 7534987, 8954799, 10391915, 10747860 and 12 more]; SLC3A1 [PMID 1348489, 1376926, 7534987, 8954799, 10391915, 10747860 and 13 more]; SLC3A2 [PMID 200, 1348489, 1376926, 7534987, 8954799, 10391915 and 18 more]; SLC43A1 [PMID 1348489, 1376926, 7534987, 8954799, 10391915, 10891391 and 10 more]; SLC43A2 [PMID 1348489, 1376926, 7534987, 8954799, 10391915, 10747860 and 13 more]; SLC4A10 [PMID 1348489, 1376926, 7534987, 8954799, 10391915, 10747860 and 10 more]; SLC4A7 [PMID 1348489, 1376926, 7534987, 8954799, 10391915, 10747860 and 12 more]; SLC4A8 [PMID 1348489, 1376926, 7534987, 8954799, 10391915, 10747860 and 10 more]; SLC5A1 [PMID 1348489, 1372904, 1376926, 2490366, 7534987, 7537337 and 23 more]; SLC5A10 [PMID 1348489, 1372904, 1376926, 1415574, 7534987, 7537337 and 18 more]; SLC5A11 [PMID 1348489, 1372904, 1376926, 7534987, 7537337, 7789985 and 16 more]; SLC5A12 [PMID 1348489, 1372904, 1376926, 1415574, 7534987, 7537337 and 18 more]; SLC5A2 [PMID 1348489, 1372904, 1376926, 1415574, 7534987, 7537337 and 18 more]; SLC5A3 [PMID 1348489, 1372904, 1376926, 1415574, 2490366, 7534987 and 29 more]; SLC5A5 [PMID 1348489, 1372904, 1376926, 2490366, 7534987, 7537337 and 23 more]; SLC5A7 [PMID 1348489, 1376926, 7534987, 8954799, 10391915, 10747860 and 12 more]; SLC5A9 [PMID 1348489, 1372904, 1376926, 1415574, 7534987, 7537337 and 19 more]; SLC6A1 [PMID 1348489, 1376926, 7534987, 8954799, 10391915, 10747860 and 10 more]; SLC6A11 [PMID 1348489, 1376926, 7534987, 8954799, 10391915, 10747860 and 10 more].
SLC7A3 catalyses a step that precedes the step catalysed by SLC6A12 [PMID 1348489, 1376926, 7534987, 8954799, 10391915, 10747860 and 10 more]; SLC6A13 [PMID 1348489, 1376926, 7534987, 8954799, 10391915, 10747860 and 10 more]; SLC6A2 [PMID 1348489, 1376926, 7534987, 8954799, 10391915, 10747860 and 10 more]; SLC6A3 [PMID 1348489, 1376926, 7534987, 8954799, 10391915, 10747860 and 10 more]; SLC6A4 [PMID 1348489, 1376926, 7534987, 8954799, 10391915, 10747860 and 10 more]; SLC6A5 [PMID 1348489, 1376926, 7534987, 8954799, 10391915, 10747860 and 10 more]; SLC6A6 [PMID 1348489, 1376926, 7534987, 8010975, 8954799, 10391915 and 11 more]; SLC6A7 [PMID 1348489, 1376926, 7534987, 8954799, 10391915, 10747860 and 10 more]; SLC6A8 [PMID 1348489, 1376926, 7534987, 8954799, 10391915, 10747860 and 10 more]; SLC7A10 [PMID 1348489, 7534987, 8954799, 10734121, 10747860, 10863037 and 9 more]; SLC7A5 [PMID 1348489, 1376926, 7534987, 8954799, 10391915, 10747860 and 12 more]; SLC7A6 [PMID 1348489, 1376926, 7534987, 8954799, 10391915, 10747860 and 12 more]; SLC7A7 [PMID 1348489, 7534987, 8954799, 11342143, 11414754, 11546643 and 5 more]; SLC7A8 [PMID 200, 1348489, 1376926, 7534987, 8954799, 10391915 and 13 more]; SLC7A9 [PMID 1348489, 1376926, 7534987, 8954799, 10391915, 10747860 and 13 more]; SLC8A2 [PMID 1348489, 1376926, 2484986, 7534987, 8954799, 10391915 and 11 more]; SLC9A1 [PMID 1348489, 1376926, 2536298, 2581505, 7534987, 7631746 and 18 more]; SLC9A2 [PMID 1348489, 1376926, 2536298, 2581505, 7534987, 7631746 and 18 more]; SLC9A3 [PMID 1348489, 1376926, 2536298, 2581505, 7534987, 7631746 and 18 more]; SLC9A4 [PMID 1348489, 1376926, 2536298, 2581505, 7534987, 7631746 and 18 more]; SLC9A7 [PMID 1348489, 1376926, 7534987, 8954799, 10391915, 10747860 and 11 more]; SLC9A8 [PMID 1348489, 1376926, 7534987, 8954799, 10391915, 10747860 and 11 more]; SUOX [PMID 1348489, 7515853, 7534987, 8954799, 11125020, 11342143 and 5 more].
SLC7A3 controls transport of the chemical L-alanine [PMID 1348489, 7534987, 8954799, 10747860, 10891391, 10930503 and 7 more]; L-argininium(1+) [PMID 1348489, 7534987, 8954799, 9174363, 10485994, 11342143 and 7 more]; L-homoserine [PMID 1348489, 7534987, 8954799, 11591158, 11891586, 12049641 and 1 more]; L-leucine [PMID 1348489, 1376926, 7534987, 8954799, 10391915, 10891391 and 7 more]; L-lysinium(1+) [PMID 1348489, 7534987, 8954799, 9174363, 10485994, 11342143 and 7 more]; L-phenylalanine [PMID 1348489, 7534987, 8954799, 10747860, 10891391, 10930503 and 7 more]; Sodium [PMID 1348489, 1376926, 7534987, 8954799, 10391915, 10747860 and 9 more]; ornithine [PMID 1348489, 7534987, 8954799, 11591158, 11891586, 12049641 and 1 more].